HOOK2-PAR3-Par6alpha-PKCiota complex
Homo sapiens, CORUM

Hook2 acts as an adaptor to recruit the PAR complex to the centrosome.

Synonyms: HOOK2-PAR3-PAR6alpha-aPKC complex
Functions: epithelial cell migration; centrosome localization
Cell line: HEK cells, MCF7 cells
Purification: coimmunoprecipitation; pull down
Reference: PMID 27624926

Subunits (4):
- PRKCI (protein kinase C iota): Protein kinase C iota type
- PARD6A (par-6 family cell polarity regulator alpha): Partitioning defective 6 homolog alpha
- HOOK2 (hook microtubule tethering protein 2): Protein Hook homolog 2
- PARD3 (par-3 family cell polarity regulator): Partitioning defective 3 homolog
